Regulated entity: SPDEF
Type: protein
Organism: Homo sapiens
Identifier: O95238
Protein name: SAM pointed domain-containing Ets transcription factor

Curated causal relations that act on it:
- CDK11A (Cyclin-dependent kinase 11A) destabilizes SPDEF by phosphorylation at Ser238 (SEESWTDsEVDSSCS), Ser242 (WTDSEVDsSCSGQPI), Ser243 (TDSEVDSsCSGQPIH).
  Evidence (PMID 26885618; Homo sapiens, HEK-293 cell): In this study we provide evidence that the cell cycle kinase CDK11p58, a protein involved in G2/M transition and degradation of several transcription factors, directly interacts with and phosphorylates SPDEF on serine residues Western blot analysis demonstrated that only one of the mutant constructs, consisting of mutations of serine 238, 242 and 243, resulted in increased levels of SPDEF protein expression as compared to wild type SPDEF, leading to subsequent ubiquitination and degradation of SPDEF through the proteasome pathway. 
- CyclinD3/CDK11A (complex: CCND3, CDK11A) destabilizes SPDEF by phosphorylation at Ser242 (WTDSEVDsSCSGQPI), Ser243 (TDSEVDSsCSGQPIH), Ser238 (SEESWTDsEVDSSCS).
  Evidence (PMID 26885618; Homo sapiens, HEK-293 cell): In this study we provide evidence that the cell cycle kinase CDK11p58, a protein involved in G2/M transition and degradation of several transcription factors, directly interacts with and phosphorylates SPDEF on serine residues Western blot analysis demonstrated that only one of the mutant constructs, consisting of mutations of serine 238, 242 and 243, resulted in increased levels of SPDEF protein expression as compared to wild type SPDEF, leading to subsequent ubiquitination and degradation of SPDEF through the proteasome pathway. 
- CyclinD3/CDK11B (complex: CDK11B, CCND3) destabilizes SPDEF by phosphorylation at Ser243 (TDSEVDSsCSGQPIH), Ser242 (WTDSEVDsSCSGQPI), Ser238 (SEESWTDsEVDSSCS).
  Evidence (PMID 26885618; Homo sapiens, HEK-293 cell): In this study we provide evidence that the cell cycle kinase CDK11p58, a protein involved in G2/M transition and degradation of several transcription factors, directly interacts with and phosphorylates SPDEF on serine residues Western blot analysis demonstrated that only one of the mutant constructs, consisting of mutations of serine 238, 242 and 243, resulted in increased levels of SPDEF protein expression as compared to wild type SPDEF, leading to subsequent ubiquitination and degradation of SPDEF through the proteasome pathway. 